Oocyte meiosis - Homo sapiens (human)
KEGG pathway hsa04114
Organism: Homo sapiens (human) (Eukaryotes > Animals > Mammals > Primates)
Class: Cellular Processes > Cell growth and death

During meiosis, a single round of DNA replication is followed by two rounds of chromosome segregation, called meiosis I and meiosis II. At meiosis I, homologous chromosomes recombine and then segregate to opposite poles, while the sister chromatids segregate from each other at meoisis II. In vertebrates, immature oocytes are arrested at the PI (prophase of meiosis I). The resumption of meiosis is stimulated by progesterone, which carries the oocyte through two consecutive M-phases (MI and MII) to a second arrest at MII. The key activity driving meiotic progression is the MPF (maturation-promoting factor), a heterodimer of CDC2 (cell division cycle 2 kinase) and cyclin B. In PI-arrested oocytes, MPF is initially inactive and is activated by the dual-specificity CDC25C phosphatase as the result of new synthesis of Mos induced by progesterone. MPF activation mediates the transition from the PI arrest to MI. The subsequent decrease in MPF levels, required to exit from MI into interkinesis, is induced by a negative feedback loop, where CDC2 brings about the activation of the APC (anaphase-promoting complex), which mediates destruction of cyclin B. Re-activation of MPF for MII requires re-accumulation of high levels of cyclin B as well as the inactivation of the APC by newly synthesized Emi2 and other components of the CSF (cytostatic factor), such as cyclin E or high levels of Mos. CSF antagonizes the ubiquitin ligase activity of the APC, preventing cyclin B destruction and meiotic exit until fertilization occurs. Fertilization triggers a transient increase in cytosolic free Ca2+, which leads to CSF inactivation and cyclin B destruction through the APC. Then eggs are released from MII into the first embryonic cell cycle.

Interactions and regulation:
- INS activates IGF1R.
- IGF1 activates IGF1R.
- Progesterone is linked to PGR, AR and AURKA (relation type not given).
- AURKA activates CPEB2 group (CPEB2, CPEB3, CPEB1, CPEB4) by phosphorylation.
- PRKACA/PRKACB/PRKACG inhibits CDC25C by phosphorylation.
- CDC25C activates CDK1 by dephosphorylation.
- PLK1 activates CPEB2 group by phosphorylation.
- MOS activates MAP2K1 by phosphorylation.
- MOS inhibits PKMYT1 by phosphorylation.
- MAP2K1 activates MAPK1/MAPK3 by phosphorylation.
- MAPK1/MAPK3 activates RPS6KA6 group (RPS6KA6, RPS6KA1, RPS6KA2, RPS6KA3) by phosphorylation.
- RPS6KA6 group activates BUB1 by phosphorylation.
- RPS6KA6 group inhibits PKMYT1 by phosphorylation.
- PKMYT1 inhibits CDK1 by phosphorylation.
- BUB1 activates MAD2L2/MAD2L1/MAD1L1.
- BUB1 acts indirectly on SGO1.
- MAD2L2/MAD2L1/MAD1L1 inhibits ANAPC10 group (ANAPC10, ANAPC16, CDC26, ANAPC13, ANAPC15, ANAPC2, ANAPC4, ANAPC5, ANAPC7, ANAPC11, ANAPC1, CDC23, CDC16, CDC27) by phosphorylation.
- SGO1 binds the complex of PPP2R5A group (PPP2R5A, PPP2R5B, PPP2R5C, PPP2R5D, PPP2R5E) + PPP2CA group (PPP2CA, PPP2CB, PPP2R1A, PPP2R1B).
- The complex of PPP2R5A group + PPP2CA group activates REC8.
- The complex of SPDYE12 group (SPDYE12, SPDYE2B, SPDYE18, SPDYE11, SPDYE16, SPDYE17, SPDYE13, SPDYE15, SPDYA, SPDYE1, SPDYC, SPDYE4, SPDYE3, SPDYE2, SPDYE21, SPDYE5, SPDYE14, SPDYE10, SPDYE9, SPDYE8, SPDYE6, 124906603) + CDK1 activates CDC25C by phosphorylation.
- CDK2 activates CDC25C by phosphorylation.
- CALML6 group (CALML6, CALML5, CALM1, CALM2, CALM3, CALML3, CALML4) activates PPP3CA group (PPP3CA, PPP3CB, PPP3CC, PPP3R1, PPP3R2) and CAMK2A group (CAMK2A, CAMK2B, CAMK2D, CAMK2G).
- PPP3CA group activates the complex of ANAPC10 group + CDC20 by dephosphorylation.
- The complex of ANAPC10 group + CDC20 inhibits PTTG2/PTTG1 and CCNB1 by ubiquitination.
- PTTG2/PTTG1 inhibits ESPL1.
- ESPL1 inhibits REC8.
- CAMK2A group inhibits FBXO43 and CDC25C by phosphorylation.
- FBXO43 inhibits CDC20.
- The complex of SKP1/CUL1/RBX1 + FBXW11/BTRC inhibits FBXO5.
- FBXO5 inhibits CDC20.
- YWHAQ group (YWHAQ, YWHAB, YWHAE, YWHAG, YWHAH, YWHAZ) dissociates from CDC25C.
- MAPK14 group (MAPK14, MAPK11, MAPK13, MAPK12) activates CDC25C by phosphorylation.
- PPP1CA/PPP1CB/PPP1CC activates CDC25C by dephosphorylation.
- The complex of SKP1/CUL1/RBX1 + FBXW11/BTRC inhibits FBXO43.
- The complex of CCNE1/CCNE2 + CDK2 inhibits ANAPC10 group by phosphorylation.
- PPP2CA group activates FBXO43 by dephosphorylation.
- PLK1 inhibits FBXO43 by phosphorylation.
- The complex of SKP1/CUL1/RBX1 + FBXW11/BTRC inhibits FBXO43.
- The complex of ANAPC10 group + CDC20 inhibits CCNB2 by ubiquitination.
- The complex of CDK1 + CCNB2 activates SLK, CDC25C and CPEB2 group by phosphorylation.
- SLK activates PLK1 by phosphorylation.
- PLK1 activates CDC25C by phosphorylation.
- The complex of ANAPC10 group + CDC20 inhibits CCNB2 and PTTG2/PTTG1 by ubiquitination.
- The complex of CCNB1 + CDK1 inhibits FBXO43 by phosphorylation.

Genes:
- SPDYE12 (100101268): speedy/RINGO cell cycle regulator family member E12 [K08694]
- SPDYE2B (100310812): speedy/RINGO cell cycle regulator family member E2B [K08694]
- SPDYE18 (100505767): speedy/RINGO cell cycle regulator family member E18 [K08694]
- SPDYE11 (100996746): speedy/RINGO cell cycle regulator family member E11 [K08694]
- CDK2 (1017): cyclin dependent kinase 2 [K02206; EC 2.7.11.22]
- SPDYE16 (102723555): speedy/RINGO cell cycle regulator family member E16 [K08694]
- SPDYE17 (102723849): speedy/RINGO cell cycle regulator family member E17 [K08694]
- ANAPC10 (10393): anaphase promoting complex subunit 10 [K03357]
- MAD2L2 (10459): mitotic arrest deficient 2 like 2 [K13728]
- SPDYE13 (105180390): speedy/RINGO cell cycle regulator family member E13 [K08694]
- SPDYE15 (105180391): speedy/RINGO cell cycle regulator family member E15 [K08694]
- ADCY1 (107): adenylate cyclase 1 [K08041; EC 4.6.1.1]
- STAG3 (10734): STAG3 cohesin complex component [K13055]
- PTTG2 (10744): pituitary tumor-transforming 2 [K06635]
- ADCY2 (108): adenylate cyclase 2 [K08042; EC 4.6.1.1]
- ADCY3 (109): adenylate cyclase 3 [K08043; EC 4.6.1.1]
- YWHAQ (10971): tyrosine 3-monooxygenase/tryptophan 5-monooxygenase activation protein theta [K16197]
- ADCY5 (111): adenylate cyclase 5 [K08045; EC 4.6.1.1]
- ADCY6 (112): adenylate cyclase 6 [K08046; EC 4.6.1.1]
- ADCY7 (113): adenylate cyclase 7 [K08047; EC 4.6.1.1]
- ADCY8 (114): adenylate cyclase 8 [K08048; EC 4.6.1.1]
- ADCY9 (115): adenylate cyclase 9 [K08049; EC 4.6.1.1]
- ANAPC16 (119504): anaphase promoting complex subunit 16 [K25229]
- CPEB2 (132864): cytoplasmic polyadenylation element binding protein 2 [K02602]
- MAPK14 (1432): mitogen-activated protein kinase 14 [K04441; EC 2.7.11.24]
- SGO1 (151648): shugoshin 1 [K11580]
- CALML6 (163688): calmodulin like 6 [K02183]
- ADCY4 (196883): adenylate cyclase 4 [K08044; EC 4.6.1.1]
- CPEB3 (22849): cytoplasmic polyadenylation element binding protein 3 [K02602]
- FBXW11 (23291): F-box and WD repeat domain containing 11 [K03362]
- SPDYA (245711): speedy/RINGO cell cycle regulator family member A [K08694]
- CDC26 (246184): cell division cycle 26 [K03359]
- ANAPC13 (25847): anaphase promoting complex subunit 13 [K12456]
- ANAPC15 (25906): anaphase promoting complex subunit 15 [K25228]
- FBXO5 (26271): F-box protein 5 [K10292]
- SMC1B (27127): structural maintenance of chromosomes 1B [K06636]
- RPS6KA6 (27330): ribosomal protein S6 kinase A6 [K04373; EC 2.7.11.1]
- SPDYE1 (285955): speedy/RINGO cell cycle regulator family member E1 [K08694]
- FBXO43 (286151): F-box protein 43 [K10318]
- ANAPC2 (29882): anaphase promoting complex subunit 2 [K03349]
- ANAPC4 (29945): anaphase promoting complex subunit 4 [K03351]
- IGF1 (3479): insulin like growth factor 1 [K05459]
- IGF1R (3480): insulin like growth factor 1 receptor [K05087; EC 2.7.10.1]
- INS (3630): insulin [K04526]
- AR (367): androgen receptor [K08557]
- ITPR1 (3708): inositol 1,4,5-trisphosphate receptor type 1 [K04958]
- ITPR2 (3709): inositol 1,4,5-trisphosphate receptor type 2 [K04959]
- ITPR3 (3710): inositol 1,4,5-trisphosphate receptor type 3 [K04960]
- SPDYC (387778): speedy/RINGO cell cycle regulator family member C [K08694]
- SPDYE4 (388333): speedy/RINGO cell cycle regulator family member E4 [K08694]
- MAD2L1 (4085): mitotic arrest deficient 2 like 1 [K02537]
- MOS (4342): MOS proto-oncogene, serine/threonine kinase [K04367; EC 2.7.11.1]
- SPDYE3 (441272): speedy/RINGO cell cycle regulator family member E3 [K08694]
- SPDYE2 (441273): speedy/RINGO cell cycle regulator family member E2 [K08694]
- SPDYE21 (442572): speedy/RINGO cell cycle regulator family member E21 [K08694]
- SPDYE5 (442590): speedy/RINGO cell cycle regulator family member E5 [K08694]
- ANAPC5 (51433): anaphase promoting complex subunit 5 [K03352]
- ANAPC7 (51434): anaphase promoting complex subunit 7 [K03354]
- ANAPC11 (51529): anaphase promoting complex subunit 11 [K03358]
- CALML5 (51806): calmodulin like 5 [K02183]
- PGR (5241): progesterone receptor [K08556]
- PLK1 (5347): polo like kinase 1 [K06631; EC 2.7.11.21]
- PPP1CA (5499): protein phosphatase 1 catalytic subunit alpha [K06269; EC 3.1.3.16]
- PPP1CB (5500): protein phosphatase 1 catalytic subunit beta [K06269; EC 3.1.3.16]
- PPP1CC (5501): protein phosphatase 1 catalytic subunit gamma [K06269; EC 3.1.3.16]
- PPP2CA (5515): protein phosphatase 2 catalytic subunit alpha [K04382; EC 3.1.3.16]
- PPP2CB (5516): protein phosphatase 2 catalytic subunit beta [K04382; EC 3.1.3.16]
- PPP2R1A (5518): protein phosphatase 2 scaffold subunit Aalpha [K03456]
- PPP2R1B (5519): protein phosphatase 2 scaffold subunit Abeta [K03456]
- PPP2R5A (5525): protein phosphatase 2 regulatory subunit B'alpha [K11584]
- PPP2R5B (5526): protein phosphatase 2 regulatory subunit B'beta [K11584]
- PPP2R5C (5527): protein phosphatase 2 regulatory subunit B'gamma [K11584]
- PPP2R5D (5528): protein phosphatase 2 regulatory subunit B'delta [K11584]
- PPP2R5E (5529): protein phosphatase 2 regulatory subunit B'epsilon [K11584]
- PPP3CA (5530): protein phosphatase 3 catalytic subunit alpha [K04348; EC 3.1.3.16]
- PPP3CB (5532): protein phosphatase 3 catalytic subunit beta [K04348; EC 3.1.3.16]
- PPP3CC (5533): protein phosphatase 3 catalytic subunit gamma [K04348; EC 3.1.3.16]
- PPP3R1 (5534): protein phosphatase 3 regulatory subunit B, alpha [K06268]
- PPP3R2 (5535): protein phosphatase 3 regulatory subunit B, beta [K06268]
- PRKACA (5566): protein kinase cAMP-activated catalytic subunit alpha [K04345; EC 2.7.11.11]
- PRKACB (5567): protein kinase cAMP-activated catalytic subunit beta [K04345; EC 2.7.11.11]
- PRKACG (5568): protein kinase cAMP-activated catalytic subunit gamma [K04345; EC 2.7.11.11]
- MAPK1 (5594): mitogen-activated protein kinase 1 [K04371; EC 2.7.11.24]
- MAPK3 (5595): mitogen-activated protein kinase 3 [K04371; EC 2.7.11.24]
- MAPK11 (5600): mitogen-activated protein kinase 11 [K04441; EC 2.7.11.24]
- MAPK13 (5603): mitogen-activated protein kinase 13 [K04441; EC 2.7.11.24]
- MAP2K1 (5604): mitogen-activated protein kinase kinase 1 [K04368; EC 2.7.12.2]
- RPS6KA1 (6195): ribosomal protein S6 kinase A1 [K04373; EC 2.7.11.1]
- RPS6KA2 (6196): ribosomal protein S6 kinase A2 [K04373; EC 2.7.11.1]
- RPS6KA3 (6197): ribosomal protein S6 kinase A3 [K04373; EC 2.7.11.1]
- MAPK12 (6300): mitogen-activated protein kinase 12 [K04441; EC 2.7.11.24]
- SPDYE14 (641776): speedy/RINGO cell cycle regulator family member E14 [K08694]
- SPDYE10 (643862): speedy/RINGO cell cycle regulator family member E10 [K08694]
- SPDYE9 (643909): speedy/RINGO cell cycle regulator family member E9 [K08694]
- CPEB1 (64506): cytoplasmic polyadenylation element binding protein 1 [K02602]
- ANAPC1 (64682): anaphase promoting complex subunit 1 [K03348]
- SKP1 (6500): S-phase kinase associated protein 1 [K03094]
- AURKA (6790): aurora kinase A [K11481; EC 2.7.11.1]
- BUB1 (699): BUB1 mitotic checkpoint serine/threonine kinase [K02178; EC 2.7.11.1]
- SPDYE8 (728524): speedy/RINGO cell cycle regulator family member E8 [K08694]
- SPDYE6 (729597): speedy/RINGO cell cycle regulator family member E6 [K08694]
- YWHAB (7529): tyrosine 3-monooxygenase/tryptophan 5-monooxygenase activation protein beta [K16197]
- YWHAE (7531): tyrosine 3-monooxygenase/tryptophan 5-monooxygenase activation protein epsilon [K06630]
- YWHAG (7532): tyrosine 3-monooxygenase/tryptophan 5-monooxygenase activation protein gamma [K16198]
- YWHAH (7533): tyrosine 3-monooxygenase/tryptophan 5-monooxygenase activation protein eta [K16198]
- YWHAZ (7534): tyrosine 3-monooxygenase/tryptophan 5-monooxygenase activation protein zeta [K16197]
- CALM1 (801): calmodulin 1 [K02183]
- CPEB4 (80315): cytoplasmic polyadenylation element binding protein 4 [K02602]
- CALM2 (805): calmodulin 2 [K02183]
- CALM3 (808): calmodulin 3 [K02183]
- CALML3 (810): calmodulin like 3 [K02183]
- CAMK2A (815): calcium/calmodulin dependent protein kinase II alpha [K04515; EC 2.7.11.17]
- CAMK2B (816): calcium/calmodulin dependent protein kinase II beta [K04515; EC 2.7.11.17]
- CAMK2D (817): calcium/calmodulin dependent protein kinase II delta [K04515; EC 2.7.11.17]
- CAMK2G (818): calcium/calmodulin dependent protein kinase II gamma [K04515; EC 2.7.11.17]
- SMC1A (8243): structural maintenance of chromosomes 1A [K06636]
- MAD1L1 (8379): mitotic arrest deficient 1 like 1 [K06679]
- CUL1 (8454): cullin 1 [K03347]
- CDC23 (8697): cell division cycle 23 [K03355]
- CDC16 (8881): cell division cycle 16 [K03353]
- CCNB1 (891): cyclin B1 [K05868]
- BTRC (8945): beta-transducin repeat containing E3 ubiquitin protein ligase [K03362]
- CCNE1 (898): cyclin E1 [K06626]
- PLCZ1 (89869): phospholipase C zeta 1 [K05861; EC 3.1.4.11]
- PKMYT1 (9088): protein kinase, membrane associated tyrosine/threonine 1 [K06633; EC 2.7.11.1]
- SMC3 (9126): structural maintenance of chromosomes 3 [K06669]
- CCNB2 (9133): cyclin B2 [K05868, K21770]
- CCNE2 (9134): cyclin E2 [K06626]
- CALML4 (91860): calmodulin like 4 [K02183]
- PTTG1 (9232): PTTG1 regulator of sister chromatid separation, securin [K06635]
- ESPL1 (9700): extra spindle pole bodies like 1, separase [K02365; EC 3.4.22.49]
- SLK (9748): STE20 like kinase [K08836; EC 2.7.11.1]
- CDK1 (983): cyclin dependent kinase 1 [K02087; EC 2.7.11.22, 2.7.11.23]
- CDC20 (991): cell division cycle 20 [K03363]
- CDC25C (995): cell division cycle 25C [K05867; EC 3.1.3.48]
- CDC27 (996): cell division cycle 27 [K03350]
- RBX1 (9978): ring-box 1 [K03868; EC 2.3.2.32]
- REC8 (9985): REC8 meiotic recombination protein [K13054]

Compounds on the reference map, across all species:
Calcium cation; Progesterone; 3',5'-Cyclic AMP; D-myo-Inositol 1,4,5-trisphosphate

Drugs:
- Progesterone (JP18/USP/INN); Testosterone (JAN/USP); Norethindrone (USP); Danazol (JP18/USP/INN); Fluoxymesterone (JAN/USP/INN); Methyltestosterone (JP18/USP/INN); Mifepristone (JAN/USAN/INN); Hydroxyprogesterone caproate (JAN/USP/INN); Levonorgestrel (JAN/USP/INN); Medroxyprogesterone acetate (JP18/USP); Megestrol acetate (USP); Norethindrone acetate (USP); Norgestrel (JP18/USP/INN); Testosterone cypionate (USP); Testosterone enanthate (JP18/USP); Testosterone propionate (JP18/USP); Gestonorone caproate (JAN/USAN); Dydrogesterone (JP18/USP/INN); Ethynodiol diacetate (JAN/USP); Chlormadinone acetate (JP18/USAN); Cyproterone acetate (JAN/USAN); Allylestrenol (JAN/INN); Mestanolone (JAN/INN); Dromostanolone propionate (USAN); Lynestrenol (JAN/USAN); Desogestrel (USAN/INN); Asoprisnil (USAN/INN); Delmadinone acetate (USAN); Dienogest (JAN/USAN/INN); Drospirenone (JAN/USP/INN); Etonogestrel (USAN/INN); Gestodene (USAN/INN); Medrogestone (USAN/INN); Mesterolone (USAN/INN); Methynodiol diacetate (USAN); Metogest (USAN/INN); Mibolerone (USP/INN); Norelgestromin (USP/INN); Norethynodrel (USAN); Norgestimate (USP/INN); Oxogestone phenpropionate (USAN); Quingestanol acetate (USAN); Quingestrone (USAN/INN); Tanaproget (USAN/INN); Testosterone ketolaurate (USAN/INN); Testosterone phenylacetate (USAN); Testosterone undecanoate (USAN); Tigestol (USAN/INN); Tosagestin (USAN/INN); Trimegestone (USAN/INN); Aglepristone (INN); Norgestrienone (INN); Nomegestrol (USAN/INN); Demegestone (INN); Chlormadinone (INN); Cyproterone (INN); Etynodiol (INN); Flugestone (INN); Hydroxyprogesterone (INN); Hydroxyprogesterone 17alfa-acetate; Medroxyprogesterone (INN); Megestrol (INN); Nomegestrol acetate (USAN); Norethisterone enantate; Promegestone (INN); Testosterone decanoate; Testosterone phenylpropionate; Ulipristal (USAN/INN); Ulipristal acetate (JAN/USAN); Telapristone acetate (USAN); Segesterone acetate (USAN); Segesterone (USAN/INN); Vilaprisan (JAN/USAN/INN); Lunresertib (USAN)

Related pathways:
- MAPK signaling pathway; Ubiquitin mediated proteolysis; Progesterone-mediated oocyte maturation

References:
- Haccard O and Jessus C. Oocyte maturation, Mos and cyclins--a matter of synthesis: two functionally redundant ways to induce meiotic maturation. Cell Cycle 5:1152-9 (2006) doi:10.4161/cc.5.11.2800
- Crane R et al. Aurora A, meiosis and mitosis. Biol Cell 96:215-29 (2004) doi:10.1016/j.biolcel.2003.09.008
- Perdiguero E and Nebreda AR. Regulation of Cdc25C activity during the meiotic G2/M transition. Cell Cycle 3:733-7 (2004) doi:10.4161/cc.3.6.906
- Perry JA and Kornbluth S. Cdc25 and Wee1: analogous opposites? Cell Div 2:12 (2007) doi:10.1186/1747-1028-2-12
- Jessus C and Ozon R. How does Xenopus oocyte acquire its competence to undergo meiotic maturation? Biol Cell 96:187-92 (2004) doi:10.1016/j.biolcel.2003.12.007
- Revenkova E and Jessberger R. Shaping meiotic prophase chromosomes: cohesins and synaptonemal complex proteins. Chromosoma 115:235-40 (2006) doi:10.1007/s00412-006-0060-x
- Belloc E et al. Sequential waves of polyadenylation and deadenylation define a translation circuit that drives meiotic progression. Biochem Soc Trans 36:665-70 (2008) doi:10.1042/BST0360665
- Pesin JA and Orr-Weaver TL. Regulation of APC/C activators in mitosis and meiosis. Annu Rev Cell Dev Biol 24:475-99 (2008) doi:10.1146/annurev.cellbio.041408.115949
- Tang W et al. Cdc2 and Mos regulate Emi2 stability to promote the meiosis I-meiosis II transition. Mol Biol Cell 19:3536-43 (2008) doi:10.1091/mbc.E08-04-0417
- Wu JQ and Kornbluth S. Across the meiotic divide - CSF activity in the post-Emi2/XErp1 era. J Cell Sci 121:3509-14 (2008) doi:10.1242/jcs.036855
- Schmidt A et al. Cytostatic factor: an activity that puts the cell cycle on hold. J Cell Sci 119:1213-8 (2006) doi:10.1242/jcs.02919
- Vogt E et al. Spindle formation, chromosome segregation and the spindle checkpoint in mammalian oocytes and susceptibility to meiotic error. Mutat Res 651:14-29 (2008) doi:10.1016/j.mrgentox.2007.10.015
- Perry AC and Verlhac MH. Second meiotic arrest and exit in frogs and mice. EMBO Rep 9:246-51 (2008) doi:10.1038/embor.2008.22
- Tunquist BJ et al. Spindle checkpoint proteins Mad1 and Mad2 are required for cytostatic factor-mediated metaphase arrest. J Cell Biol 163:1231-42 (2003) doi:10.1083/jcb.200306153
- Hutchins JR et al. Regulation of Cdc2/cyclin B activation in Xenopus egg extracts via inhibitory phosphorylation of Cdc25C phosphatase by Ca(2+)/calmodulin-dependent protein [corrected] kinase II. Mol Biol Cell 14:4003-14 (2003) doi:10.1091/mbc.E03-02-0061
